Pathway figure: A condensed scheme of glycerol metabolism in plants
Paper: Glycerol-3-Phosphate Levels Are Associated with Basal Resistance to the Hemibiotrophic Fungus Colletotrichum higginsianum in Arabidopsis. Bidisha Chanda, et al. Plant Physiol. 2008 Aug;147(4):2017-2029. PMC2492641, F1

Caption: A condensed scheme of glycerol metabolism in plants. Glycerol is phosphorylated to G3P by GK (GLI1). G3P can also be generated by G3Pdh via the reduction of DHAP in both the cytosol and the plastids (represented by the oval). G3P generated by this reaction can be transported between the cytosol and plastidial stroma. In the plastids, G3P is acylated with oleic acid (18:1) by the ACT1-encoded G3P acyltransferase. This ACT1-utilized 18:1 is derived from the stearoyl-acyl carrier protein (ACP)-desaturase (SSI2)-catalyzed desaturation of stearic acid (18:0). The 18:1-ACP generated by ACT1 either enters the prokaryotic lipid biosynthetic pathway through acylation of G3P or is exported out of the plastids as a CoA-thioester to enter the eukaryotic lipid biosynthetic pathway. Lyso-PA, Acyl-G3P; PA, phosphatidic acid; PG, phosphatidylglycerol; MGD, monogalactosyldiacylglycerol; DGD, digalactosyldiacylglycerol; SL, sulfolipid; DAG, diacylglycerol.
